Curated chemical-gene interactions, Comparative Toxicogenomics Database
Organism: Sus scrofa

The compound affects the localization of protein:
- ABCA1, SCARB1 (PMID 16530456)

The compound results in decreased expression of mRNA:
- APOA1 (PMID 16530456)

The compound results in increased secretion of protein:
- APOA1 (PMID 16530456)

Interactions in context:
- the compound inhibits the reaction [APOA1 protein results in increased transport of Cholesterol] (PMID 16530456)
- the compound promotes the reaction [APOA1 protein results in increased transport of Cholesterol] (PMID 16530456)
- [the compound co-treated with Zinc] inhibits the reaction [N,N,N',N'-tetrakis(2-pyridylmethyl)ethylenediamine results in increased activity of TNF protein] (PMID 15226458)

Compound: Fenofibrate (MeSH D011345)
